Nitrogen metabolism in Lactiplantibacillus plantarum
Subsystem of Ankrah2021 - Genome scale metabolic model of Drosophila gut microbe Lactobacillus plantarum (BioModels MODEL2002040006), a genome-scale metabolic model of Lactiplantibacillus plantarum. It holds 3 reactions and 2 genes.

1. 2-nitropropane dioxygenase, EC 1.13.12.16
   2 2-Nitropropane + O2 -> 2 Acetone + 2 H+ + 2 Nitrite  (cytoplasm)
   Genes: LpDm1_1602

2. NTRARx, EC 1.7.1.1
   H+ + NADH + Nitrate -> H2O + NAD+ + Nitrite  (cytoplasm)
   Genes: no_DmCS_equivalent

3. NTRARy, EC 1.7.1.3
   H+ + NADPH + Nitrate -> H2O + NADP+ + Nitrite  (cytoplasm)
   Genes: no_DmCS_equivalent